Spink12 (MGI:MGI:1925492)
Organism: Mus musculus
Type: Gene Ontology causal activity model

Annotated activities:
- Spink12 acts causally upstream of or within negative regulation of proteolysis [direct assay: PMID 16930550]
Other statements:
- Spink12 has no recorded location [no data found: GO_REF:0000015]